Curated chemical-gene interactions, Comparative Toxicogenomics Database
Organism: Rattus norvegicus

Interactions in context:
- [the compound binds to and results in decreased activity of OPRM1 protein] which affects the susceptibility to Morphine (PMID 9264103)
- [the compound binds to and results in decreased activity of OPRM1 protein] which results in decreased susceptibility to Morphine (PMID 8884884)
- the compound inhibits the reaction [Valsartan inhibits the reaction [Streptozocin results in decreased expression of SLC2A4 mRNA]] (PMID 17199717)
- the compound inhibits the reaction [Valsartan inhibits the reaction [Streptozocin results in decreased expression of SLC2A4 protein]] (PMID 17199717)

Compound: naloxonazine (MeSH C034643)
